MNXR198647: (5R)-albaflavenol,NADPH:oxygen 5-oxidoreductase

Reaction: H(+) (MNXM1) + (5R)-albaflavenol (MNXM733100) + O2 (MNXM735438) + NADPH (MNXM738702) = NADP(+) (MNXM5) + albaflavenone (MNXM732082) + 2 H2O (WATER)
Mass and charge balanced.
EC numbers: 1.14.13.106 (Transferred entry: 1.14.15.39)

The same reaction in each source database:
- ModelSEED rxn15824 ((5R)-albaflavenol,NADPH:oxygen 5-oxidoreductase; (+)-epi-isozizaene,NADPH:oxygen oxidoreductase (5-hydroxylating); CYP170A1; R08854; epi-isozizaene 5-monooxygenase): NADPH + O2 + H+ + (5R)-Albaflavenol = 2 H2O + NADP + Albaflavenone
